Compound: 2,6-Dichlorophenol-4-(2,3-dihydro-1,4-naphthoquinone imine)
KEGG compound C01285
Also called: 4-(3,5-Dichloro-4-hydroxyphenylimino)tetralin-1-one

## Properties
  Formula: C16H11Cl2NO2
  Exact mass: 319.0167
  Mol weight: 320.17

## Cross-references
  PubChem: 4504
  ChEBI: 134676
  NIKKAJI: J2.732.102J
